ODN2006
Homo sapiens, Comparative Toxicogenomics Database, MeSH C000615642

ODN2006 results in decreased secretion of protein:
- IL10, PGF (PMID 31082466)

ODN2006 results in increased secretion of protein:
- CCL2 (PMID 31082466)

ODN2006 results in increased secretion of protein alternative form:
- FLT1 (PMID 31082466)

Interactions in context:
- [Hydroxychloroquine co-treated with ODN2006] results in increased secretion of IL6 protein (PMID 31082466)

Effects on cell and tissue processes:
- ODN2006 results in increased positive regulation of apoptotic process, in Placenta (PMID 31082466)
- [Hydroxychloroquine co-treated with ODN2006] results in increased positive regulation of cell population proliferation, in Placenta (PMID 31082466)
- ODN2006 results in increased positive regulation of gonadotropin secretion, in Placenta (PMID 31082466)
- ODN2006 results in increased tissue regeneration, in Trophoblasts (PMID 31082466)
